Kinetic measurements of one enzymatic reaction
Arabidopsis thaliana: sterol 3beta-glucosyltransferase (EC 2.4.1.173).
  - forward direction; rate law Michaelis-Menten; recombinant; pH 8, 37 °C; Km(3beta-Hydroxy 16,17alpha-epoxypregnenolone) 1.7e-05 M, Vmax 2.5e-11 mol s^-1 g^-1
Withania somnifera: sterol 3beta-glucosyltransferase (EC 2.4.1.173).
  - forward direction; rate law Michaelis-Menten; recombinant; pH 8, 37 °C; Vmax 1e-11 mol s^-1 g^-1, Km(3beta-Hydroxy 16,17alpha-epoxypregnenolone) 1e-05 M
Also curated for: Arabidopsis thaliana EC 2.4.1.173 sterol 3beta-glucosyltransferase (PMID 17324374); Withania somnifera EC 2.4.1.173 sterol 3beta-glucosyltransferase (PMID 17324374).

Reaction: UDPglucose + 3beta-Hydroxy 16,17alpha-epoxypregnenolone <-> UDP + 3beta-Hydroxy 16,17alpha-epoxypregnenolone 3beta-D-glucoside (SABIO-RK)
MetaNetX Reaction: MNXR144312